ARG1 (Homo sapiens): relations recorded in Comparative Toxicogenomics Database
Gene-to-gene relations here were derived automatically, often by joining two papers through a shared chemical. They need not mean that one gene acts on the other.

ARG1 controls expression of NOS3 [PMID 31525342].
ARG1 has its expression controlled by AR [PMID 20711410]; CXCL8 [PMID 20711410]; PPARG [PMID 32917723]; TNF [PMID 30547786].
ARG1 has its state changed by F2 [PMID 2125206, 15248756, 18802628]; IL6 [PMID 15248756, 18802628, 24576911]; LEP [PMID 10965932, 15248756, 18802628]; SLC11A2 [PMID 15248756, 18802628, 23764342]; SLC30A10 [PMID 15248756, 18802628, 22926781, 24576911, 26628504, 28860195]; SLC39A14 [PMID 15248756, 18802628, 24576911, 28860195]; SLC40A1 [PMID 15248756, 18802628, 22178646]; TF [PMID 8782865, 15248756, 18802628]; TRPV6 [PMID 15248756, 18802628, 21146870].
ARG1 is affected by 17beta-estradiol [PMID 20106945, 21632981, 22217510, 32145629]; 17beta-hydroxy-17-methylestra-4,9,11-trien-3-one [PMID 20711410]; 17beta-hydroxy-5alpha-androstan-3-one [PMID 29581250]; 2,3,7,8-tetrachlorodibenzodioxine [PMID 20106945, 21215274, 21354282, 21632981, 21724226, 26159488 and 1 more]; Arsenic [PMID 32525701]; CGP 52608 [PMID 28238834]; Cyclopamine [PMID 30578886]; Flavonoids analog [PMID 18035473, 37167442]; L-methionine [PMID 22138271]; Lactic Acid [PMID 30851411]; Lasiocarpine [PMID 32234424]; Manganese; MeIQx [PMID 20816883]; O-methyleugenol [PMID 32234424]; Oxidized trypanothione [PMID 21232540]; Rosiglitazone [PMID 21515302, 25572481]; Thiamethoxam [PMID 32194361]; aflatoxin B1 [PMID 20106945, 21632981, 21641981, 22100608, 27153756]; all-trans-retinoic acid [PMID 16604517, 20488242, 33167477]; ampicillin [PMID 21632981]; azoxystrobin [PMID 32194361]; benzo[a]pyrene [PMID 20106945, 21632981, 22138271, 22316170, 32234424, 35378083]; bicalutamide [PMID 20711410]; bisphenol A [PMID 21786754, 30903817]; boric acid [PMID 21232540].
ARG1 is affected by cadmium atom [PMID 32917723, 34416349]; calciol [PMID 28576736]; calcitriol [PMID 21592394]; carbendazim [PMID 32194361]; chlorpyrifos [PMID 32194361, 37019170]; cisplatin [PMID 30871063]; copper(II) sulfate [PMID 19549813]; cyclic ether; cyclosporin A [PMID 19770486, 20106945, 21632981, 23830897, 25562108, 27989131 and 1 more]; cyprodinil [PMID 32194361]; difenoconazole [PMID 32194361]; dimethomorph [PMID 32194361]; endosulfan [PMID 26159488]; enilconazole [PMID 32194361]; epoxiconazole [PMID 32194361]; ethoprophos [PMID 32194361]; fenhexamid [PMID 32194361]; fenpyroximate [PMID 32194361]; fipronil [PMID 32194361, 34044035]; fludioxonil [PMID 32194361]; flusilazole [PMID 32194361]; fluxapyroxad [PMID 32194361]; formaldehyde [PMID 27905399]; hexadecanoic acid [PMID 30547786]; hydrogen peroxide [PMID 20044591].
ARG1 is affected by hydroquinone [PMID 31256213]; lipopolysaccharide [PMID 29191728, 31121907, 32917723]; maneb [PMID 32194361]; methotrexate [PMID 24449571]; myclobutanil [PMID 32194361]; norethisterone acetate [PMID 22217510]; ochratoxin A [PMID 30008028]; oleic acid [PMID 30547786]; paracetamol [PMID 18246545, 29067470, 30008028]; perfluorononanoic acid [PMID 32588087]; perfluorooctane-1-sulfonic acid [PMID 21723365, 25812627, 27153767, 32588087]; perfluorooctanoic acid [PMID 21723365, 25812627, 32588087]; potassium bromate [PMID 30008028]; prochloraz [PMID 32194361]; propiconazole [PMID 32194361]; quercetin [PMID 21632981]; quinolin-8-ol [PMID 21632981]; sodium arsenite [PMID 29301061, 37682722]; tebuconazole [PMID 32194361]; testosterone [PMID 21592394]; thiram [PMID 32194361]; tris(2-butoxyethyl) phosphate [PMID 29024780]; trypanothione [PMID 21232540]; urethane [PMID 28818685]; valproic acid [PMID 15901671, 29154799, 30008028].
ARG1 is in a complex with RORA.